Candidate Homo sapiens genes, from OCR of the figure and alias matching: FN1, SERPINC1, AMIGO3, CLEC11A, IL12A, EGFL7, RBP3, EGF, RLN1, WNT2, HYDIN, TEX15, ADAMTS2, GRK1, BTBD3, GPC1, P2RX2, PCDH15, TEK, ANPEP, LILRB2, CRHR1, GPR65, P2RX7, DMD, SDK1, RIMS1, RHO, CDKL3, FSCN3, CYP19A1, CFAP54, DOCK1, DPYSL4, CAMK4, SKOR2, HOXB4, SIX4, DLX1, KLF4, MYO16, NHLH2, ZNF521, HORMAD1, PAX6, SOX17, KIF6
Candidate Mus musculus genes, from OCR of the figure and alias matching: Fn1, Serpinc1, Amigo3, Clec11a, Il12a, Egfl7, Rbp3, Egf, Rln1, Wnt2, Hydin, Tex15, Adamts2, Grk1, Btbd3, Gpc1, P2rx2, Pcdh15, Tek, Anpep, Crhr1, Gpr65, P2rx7, Dmd, Sdk1, Rims1, Rho, Rhob, Cdkl3, Fscn3, Cyp19a1, Cfap54, Dock1, Dpysl4, Camk4, Skor2, Hoxb4, Six4, Dlx1, Klf4, Myo16, Nhlh2, Hormad1, Pax6, Sox17, Kif6

Caption: (A) List of major disease pathways regulated by LANA in BJAB cells. (B) 630 molecules (cellular proteins) with >5-fold changes in LANA expressing cells were analyzed using Ingenuity pathways analysis tool for determining the global pathways affected by LANA. Among these pathways ‘generation of cells’ was highly activated by LANA. The upregulated genes are shown in red and the downregulated are in green. Genes activating the pathway are connected with orange color lines.
Paper: KSHV LANA upregulates the expression of epidermal growth factor like domain 7 to promote angiogenesis. Suhani Thakker, et al. Oncotarget. 2018 Jan 2;9(1):1210-1228. PMC5787431, F2
Pathway figure: KSHV LANA upregulates the expression of epidermal growth factor like domain 7 to promote angiogenesis
